Pathway figure: Melanocyte activation integrated in the schematic view of the UV-induced pigmentation pathway in the normal skin
Paper: Trends in Regenerative Medicine: Repigmentation in Vitiligo Through Melanocyte Stem Cell Mobilization. Stanca A. Birlea, et al. Med Res Rev. ;37(4):907-935. PMC5466503, F2
Text mining of the figure suggests these Homo sapiens genes: LIF, HGF, MC1R, SOX9, MITF, TYRP1, DCT

Caption: Melanocyte activation integrated in the schematic view of the UV-induced pigmentation pathway in the normal skin. Once stimulated by UV light, p53 initiates the release by keratinocyte of melanogenic paracrine growth factors and cytokines: adrenocorticotropic hormone (ACTH),α-melanocyte-stimulating hormone (α-MSH),, endothelin-1 (ET-1),– stem cell factor (SCF), hepatocyte growth factor (HGF), basic fibroblast growth factor (bFGF),, leukemia inhibitory factor (LIF), and granulocyte macrophage colony-stimulating factor (GM-CSF)., The keratinocyte factors further interact with their corresponding receptors on melanocytes, and induce melanocyte activation, with subsequent stimulation of microphtalmia-associated transcription factor (MITF), and its downstream targets, the melanogenic enzymes Tyrosinase (TYR), Tyrosinase-related protein 1 (TYRP1), and Dopachrome tautomerase (DCT); this cascade leads to synthesis of melanin and melanocyte differentiation (see ). MITF, the master regulator of melanogenic pathway, is activated through three signaling pathways regulated by cAMP,, protein kinase C (PKC),,, and mitogen-activated protein kinase (MAPK), to subsequently induce proliferation and differentiation of human melanocytes. Figure based and modified from [, ]. UVB was shown to induce all keratinocyte factors included in the figure. *Factors activated by both UVB and UVA. was done by the medical illustrator Debbie Maizels.
